SynGO synapse annotation of Palm
GO-CAM causal activity model. Organism: Rattus norvegicus.
Rationale: Figure 1a: Immunocytochemical staining of cultured hippocampal neurons reveals that paralemmin-1 (PALM) is localized in patches along the plasma membrane. It is also detected in dendritic filopodia at 10 days in vitro (DIV 10) and spines in mature neurons (DIV26). Figure 1b,c: Hippocampal neurons were cotransfected at DIV 5 with RFP and either GFP, GFP-paralemmin-S, the short variant of paralemmin-1 lacking sequences encoded by exon 8 (GFP-PALM-S) or GFP-paralemmin-L, the long variant containing sequences encoded by exon 8 (GFP-PALM-L). Quantification of the number of filopodia/100 μm shows that expression of both paralemmin-1 splice variants increase filopodia number. Figure 1d,e: Quantification of the number of filopodia/100 μm shows paralemmin-1 knockdown diminishes the number of filopodia formed, and these effects can be rescued upon expression PALM Res.. Experimental description: M&M: "Primary Neuronal Culture Preparation, Transfection, Treatments, and Immunocytochemistry - Neuronal cultures were prepared from hippocampal embryonic day 18/19 rats. ... For endogenous paralemmin-1 detection, rabbit anti-paralemmin-1 sera 2 and 10 were used (Kutzleb et al., 1998)."

Annotated activities:
1. activity of Palm [RNAi, cell-based assay, confocal microscopy, immunodetection assay, over expression analysis: PMID 18287537]
   occurs in: postsynapse (part of glutamatergic synapse (part of hippocampal formation)) [PMID 18287537]

Gene products: Palm